The model of beta-lactamase induction in Gram-negative bacteria
Beta-lactamase induction and cell wall metabolism in Gram-negative bacteria. Ximin Zeng, et al. Front Microbiol. 2013;4:128. PMC3660660, F3

The model of beta-lactamase induction in Gram-negative bacteria. The beta-lactamase induction by muropeptides via two major molecular mechanisms, the AmpG–AmpR–AmpC pathway and the BlrAB-like two-component regulatory system, are presented. The signaling pathway via two-component regulatory system is only supported by limited studies to date and is shown in dashed arrows. The “Regulator” denotes AmpR-like regulator or two-component response regulator. The “beta-lactamase” denotes the beta-lactamase that is subjected to induction. E, extracellular environment; OM, outer membrane; PS, periplasmic space; IM, inner membrane; C, cytoplasm.
